MNXR148929: S-adenosyl-L-methionine:[cytochrome c]-methionine S-methyltransferase

Reaction: S-adenosyl-L-homocysteine + [Cytochrome c] S-methylmethionine = S-adenosyl-L-methionine + [Cytochrome c] S-methionine
Mass and charge balanced.
EC numbers: 2.1.1.123 ([cytochrome c]-methionine S-methyltransferase); 2.1.1.124 (Transferred entry: 2.1.1.319, 2.1.1.320, 2.1.1.321 and 2.1.1.322)

The same reaction in each source database:
- KEGG R04717 (S-adenosyl-L-methionine:[cytochrome c]-methionine S-methyltransferase): S-Adenosyl-L-methionine + [Cytochrome c] methionine <=> S-Adenosyl-L-homocysteine + [Cytochrome c] S-methylmethionine
- ModelSEED rxn06769 (S-Adenosyl-L-methionine:[cytochrome c]-methionine S-methyltransferase; R04717; S-Adenosyl-L-methionine:[cytochrome c]-methionine): S-Adenosyl-L-methionine + [Cytochrome c] methionine = S-Adenosyl-homocysteine + [Cytochrome c] S-methylmethionine
